Pathway figure: Proposed biosynthetic pathway of jadomycin and selected structures of angucycline polyketides, whose biosyntheses require similar ring B cleavages of angucyclinone precursors
Paper: Functional Analyses of Oxygenases in Jadomycin Biosynthesis and Identification of JadH as a Bifunctional Oxygenase/Dehydrase. Yi-Hua Chen, et al. J Biol Chem. ;280(23):22508-22514. PMC2883817, F5
